A KEGG ortholog group

[Functional classification]
* KEGG Orthology (KO) > Brite Hierarchies > Protein families: signaling and cellular processes > Transporters
* Transporters > Other transporters > Aquaporins and small neutral solute transporters > Aquaporins

The ortholog described above: aquaporin PIP
KEGG ortholog K09872
Symbol: PIP

[Genes in model organisms]
* Arabidopsis thaliana (thale cress): PIP1C, PIP2;8, PIP2B, RD28, PIP2E, PIP1B, PIP2A, PIP2;5, PIP1A, PIP1;4, PIP1;5, PIP3, PIP2;4
* Oryza sativa japonica (Japanese rice): OsPIP2, OsPIP1

[Cross-references]
* GO: 0015250
* TC: 1.A.8.11 1.A.8

[References]
* Pih KT et al. Characterization of two new channel protein genes in Arabidopsis. Mol Cells 9:84-90 (1999)
